F10
Organism: Mus musculus
Protein name: Coagulation factor X

Receptors in cell-cell communication lists:
- F3 (Tissue factor): listed by Baccin 2020, Cain 2020, LIANA mouse consensus, Skelly 2018; secreted ligand; curators' verdict: irrelevant; PMID 8702971
- Itgam (Integrin alpha-M): listed by Cain 2020, ConnectomeDB2025, LIANA mouse consensus, Skelly 2018; inferred from the human pair; PMID 2835359
- Itgb2 (Integrin beta-2): listed by Cain 2020, ConnectomeDB2025, Skelly 2018; inferred from the human pair; PMID 2835359
- A0A0R4J088: listed by OmniPath ligrecextra; PMID 8702971
- D3YYP8: listed by OmniPath ligrecextra; PMID 2835359, 15350525
- E9Q604: listed by OmniPath ligrecextra; PMID 32196115, 2835359
- Q3U1U4: listed by OmniPath ligrecextra; PMID 32196115, 2835359